Relations of Homo sapiens RIOX1 in Comparative Toxicogenomics Database, through Pathway Commons
Pathway Commons computed the links between genes from records about chemicals. Many just mean that two genes share a chemical or a treatment in the cited papers.

RIOX1 has its expression controlled by INS [PMID 28628672].
RIOX1 is affected by 17beta-estradiol [PMID 31614463]; 3-isobutyl-1-methyl-7H-xanthine [PMID 28628672]; Copper [PMID 20971185]; N(alpha)-methyl-L-tryptophan [PMID 31054353]; Rosiglitazone [PMID 20847119]; Silver [PMID 26014281]; atrazine [PMID 22378314]; bisphenol F [PMID 28628672]; caffeine [PMID 35688186]; copper(II) sulfate [PMID 19549813]; dexamethasone [PMID 28628672]; doxorubicin [PMID 29803840]; formaldehyde [PMID 20655997]; hydrogen peroxide [PMID 20044591]; indometacin [PMID 28628672]; perfluorononanoic acid [PMID 25812627]; perfluorooctane-1-sulfonic acid [PMID 25812627]; perfluorooctanoic acid [PMID 25812627]; pioglitazone [PMID 20847119]; temozolomide [PMID 31758290]; tert-butyl hydroperoxide [PMID 20847119]; thapsigargin [PMID 22378314]; troglitazone [PMID 20847119]; tunicamycin [PMID 22378314].